CXCR5 down-regulation alleviates cognitive dysfunction in a mouse model of sepsis-associated encephalopathy: potential role of microglial autophagy and the p38MAPK/NFKB/STAT3 signaling pathway
CXCR5 down-regulation alleviates cognitive dysfunction in a mouse model of sepsis-associated encephalopathy: potential role of microglial autophagy and the p38MAPK/NF-κB/STAT3 signaling pathway. Yanan Shen, et al. J Neuroinflammation. 2021;18:246. PMC8554863, F11

Schematic diagram depicting the possible mechanisms through which CXCR5 regulates autophagy. MAPK signaling downstream of CXCR5 induced by LPS promotes the up-regulation of NF-κB/STAT3 axis. Consequently, activation of NF-κB/STAT3 pathway contributes to incomplete activation of autophagy and production of inflammatory cytokines, thereby impairs learning and memory function. CXCR5 down-regulation results in inhibition of MAPK/NF-κB/STAT3 axis and activation of autophagy in brain, which leads to the improved cognitive function in mice with sepsis-associated encephalopathy. Atg-5 autophagy-related gene-5, CXCR5 C-X-C chemokine receptor type 5, LC3 microtubule-associated protein 1 light chain 3, LPS lipopolysaccharide, NF-κB nuclear factor kappa-B, p38MAPK mitogen-activated protein kinase, p- phosphorylated, STAT3 signal transducer and activator of transcription

Automatic matches of the figure's words to Homo sapiens gene names (unchecked): CXCR5, ATG5, STAT3
Automatic matches of the figure's words to Mus musculus gene names (unchecked): Cxcr5, Atg5, Stat3
